Organism: Homo sapiens
Source: Ramilowski location, location

Members (3):
1. AKAP6, ANK1, CCDC78

Category: sarcoplasmic reticulum